4 reactions in ModelSEED biochemistry, ordered through shared intermediates.

1. UDP-N-acetyl-D-glucosamine O-acetyl transferase (rxn45164): Acetyl-CoA + UDP-N-acetylglucosamine <=> CoA + 4-O-acetyl-UDP-N-acetylglucosamine
2. 4-O-acetyl-UDP-N-acetylglucosamine 2-epimerase (hydrolyzing) (rxn46780): H2O + 4-O-acetyl-UDP-N-acetylglucosamine => UDP + H+ + 4-O-acetyl-N-acetylmannosamine. dG'0 -5.2 +/- 0.4 kcal/mol (eQuilibrator)
3. unnamed reaction (rxn42292): H2O + Phosphoenolpyruvate + 4-O-acetyl-N-acetylmannosamine => Phosphate + N-Acetyl-7-O-acetylneuraminate. dG'0 -15.1 +/- 0.4 kcal/mol (eQuilibrator)
4. CMP-7-O-acetyl-N-acetylneuraminic acid synthase (rxn44095): CTP + N-Acetyl-7-O-acetylneuraminate => PPi + CMP-7-O-acetyl-N-acetyl-beta-neuraminate

Name of this MetaCyc pathway: CMP-N-acetyl-7-O-acetylneuraminate biosynthesis
Classes: CMP-sugar Biosynthesis; Sugar Nucleotide Biosynthesis; Sugar Biosynthesis; Carbohydrate Biosynthesis
Contained in: superpathway of CMP-sialic acids biosynthesis